Compound: 3-Hydroxy-2-methylpropanoate
KEGG compound C01188
Also called: 3-Hydroxyisobutyrate; 3-Hydroxyisobutyric acid

## Properties
- Formula: C4H8O3
- Exact mass: 104.0473
- Mol weight: 104.10

## Reactions
- 3-Hydroxy-2-methylpropanoate + NAD+ <=> 2-Methyl-3-oxopropanoate + NADH + H+ (R02047, EC 1.1.1.31)
- 3-Hydroxy-2-methylpropanoyl-CoA + H2O <=> 3-Hydroxy-2-methylpropanoate + CoA (R03352, EC 3.1.2.4)

## Cross-references
- CAS: 2068-83-9
- PubChem: 4414
- NIKKAJI: J740.168J
